Reaction: (9Z)-hexadecenoate (MNXM1107900) + ATP (MNXM3) + CoA (MNXM727276) = diphosphate (MNXM11) + (9Z)-hexadecenoyl-CoA (MNXM1364251) + AMP (MNXM728294)
Mass and charge balanced.
Compounds:
- (9Z)-hexadecenoate (MNXM1107900; chebi:32372), C16H29O2, charge -1, SMILES CCCCCC/C=C\CCCCCCCC(=O)[O-]
- ATP (MNXM3; chebi:30616), C10H12N5O13P3, charge -4, SMILES NC1=NC=NC2=C1N=CN2[C@@H]1O[C@H](COP(=O)([O-])OP(=O)([O-])OP(=O)([O-])[O-])[C@@H](O)[C@H]1O
- CoA (MNXM727276; chebi:57287), C21H32N7O16P3S, charge -4, SMILES CC(C)(COP(=O)([O-])OP(=O)([O-])OC[C@H]1O[C@@H](N2C=NC3=C2N=CN=C3N)[C@H](O)[C@@H]1OP(=O)([O-])[O-])[C@@H](O)C(=O)NCCC(=O)NCCS
- diphosphate (MNXM11; chebi:33019), HO7P2, charge -3, SMILES [H]OP(=O)([O-])OP(=O)([O-])[O-]
- (9Z)-hexadecenoyl-CoA (MNXM1364251; chebi:61540), C37H60N7O17P3S, charge -4, SMILES CCCCCC/C=C\CCCCCCCC(=O)SCCNC(=O)CCNC(=O)[C@H](O)C(C)(C)COP(=O)([O-])OP(=O)([O-])OC[C@H]1O[C@@H](N2C=NC3=C2N=CN=C3N)[C@H](O)[C@@H]1OP(=O)([O-])[O-]
- AMP (MNXM728294; chebi:456215), C10H12N5O7P, charge -2, SMILES NC1=NC=NC2=C1N=CN2[C@@H]1O[C@H](COP(=O)([O-])[O-])[C@@H](O)[C@H]1O

The same reaction in each source database:
- BiGG: AMP C10H12N5O7P + Hexadecenoyl-CoA (n-C16:1CoA) + Diphosphate = ATP C10H12N5O13P3 + Coenzyme A + Hexadecenoate (n-C16:1)
- BiGG: AMP C10H12N5O7P + Diphosphate + Hexadecenoyl-CoA (n-C16:1CoA) = ATP C10H12N5O13P3 + Coenzyme A + Hexadecenoate (n-C16:1)
- BiGG: AMP C10H12N5O7P + Diphosphate + Hexadecenoyl-CoA (n-C16:1CoA) = Coenzyme A + ATP C10H12N5O13P3 + Hexadecenoate (n-C16:1)
- Rhea: (9Z)-hexadecenoate + ATP + CoA = (9Z)-hexadecenoyl-CoA + AMP + diphosphate
- VMH: ATP + Coenzyme A + Hexadecenoate (n-C16:1) => AMP + Diphosphate + Hexadecenoyl-CoA (n-C16:1CoA)
- VMH: Coenzyme A + ATP + Hexadecenoate (n-C16:1) => AMP + Diphosphate + Hexadecenoyl-CoA (n-C16:1CoA)

Names: Fatty acid CoA ligase hexadecenoate; Fatty acid CoA ligase hexadecenoate peroxisomal; Long-Chain-Fatty-Acid- Coenzyme A Ligase; EC:6.2.1.3; long-chain-fatty-acid--CoA ligase
EC numbers: 6.2.1.3 (long-chain-fatty-acid--CoA ligase)
Source identifiers: BiGG FACOAL161, BiGG FACOAL161p, BiGG RE2912M, BiGG r1487, Rhea 33647, VMH FACOAL161, VMH RE2912M, VMH RE2912X, VMH r1487
MetaNetX MNXR191012
